A biosynthetic gene cluster
Organism: Aspergillus nidulans NRRL 8112 (NCBI taxon 1160106)
Biosynthetic class: NRPS, Type I
Locus: KT806042.1
Annotation: completeness unknown, quality questionable.

Genes, in cluster order
aniB (AMM63164.1; 875 aa, - strand): AniB
aniC (AMM63170.1; 366 aa, - strand): AniC
aniD (AMM63171.1; 379 aa, + strand): AniD. domain order Aminotran_4
aniE (AMM63167.1; 585 aa, + strand): AniE. predicted role: biosynthetic; domains HMGL-like
aniF (AMM63174.1; 329 aa, - strand): AniF. predicted role: biosynthetic, additional; domains 2OG-FeII_Oxy
aniF2 (AMM63168.1; 535 aa, - strand): AniF2. predicted role: biosynthetic, additional; domains p450
aniA (AMM63162.1; 7313 aa, + strand): AniA. predicted role: biosynthetic; domain order PP-binding - Condensation_DCL - AMP-binding - PCP - Condensation_DCL - AMP-binding - PCP - Condensation_DCL - AMP-binding - PCP - Condensation_DCL - AMP-binding - PCP - Condensation_DCL - AMP-binding - PCP - Condensation_DCL - AMP-binding - PCP - Condensation_DCL
aniG (AMM63172.1; 339 aa, + strand): AniG. predicted role: biosynthetic, additional; domains 2OG-FeII_Oxy
aniH (AMM63169.1; 503 aa, + strand): AniH. predicted role: biosynthetic, additional; domains p450
aniI (AMM63166.1; 559 aa, - strand): AniI. predicted role: biosynthetic, additional; domain order AMP-binding
aniJ (AMM63165.1; 660 aa, + strand): AniJ
aniK (AMM63173.1; 332 aa, - strand): AniK. predicted role: biosynthetic, additional; domains 2OG-FeII_Oxy
aniL (AMM63163.1; 1478 aa, + strand): AniL. predicted role: transport

Assembly line
Modules named Unk have no recorded position, so they may be out of order or listed twice.
Module Unk01 on aniA (NRPS type1): adenylation selecting ornithine [Radio labelling; Structure-based inference]
Module Unk02 on aniA (NRPS type1): adenylation selecting threonine [Structure-based inference [PMID 23463246]]
Module Unk03 on aniA (NRPS type1): adenylation selecting proline [Structure-based inference [PMID 23463246]]
Module Unk04 on aniA (NRPS type1): adenylation selecting homotyrosine [Radio labelling; Structure-based inference]
Module Unk05 on aniA (NRPS type1): adenylation selecting threonine [Structure-based inference [PMID 23463246]]
Module Unk06 on aniA (NRPS type1): adenylation selecting 3S-hydroxy-4S-methylproline [Structure-based inference [PMID 23463246]]
Module Unk07 on aniI (NRPS type1): adenylation selecting linoleic acid [Structure-based inference [PMID 23463246]]

References: PMID 27502607, PMID 23463246, doi:10.1002/hlca.19740570818, doi:10.1080/14756366.2022.2050224

This cluster makes echinocandin B (MIBiG BGC0001371).

Compounds
echinocandin B: C52H81N7O16, 1059.5740 Da; SMILES CCCCC/C=C\C/C=C\CCCCCCCC(=O)N[C@H]1C[C@H]([C@H](NC(=O)[C@@H]2[C@H]([C@H](CN2C(=O)[C@@H](NC(=O)[C@@H](NC(=O)[C@@H]3C[C@H](CN3C(=O)[C@@H](NC1=O)[C@@H](C)O)O)[C@@H]([C@H](C4=CC=C(C=C4)O)O)O)[C@@H](C)O)C)O)O)O; bioactivity: antifungal at 0.2 µg/mL, cytotoxic; database ids pubchem:9898144